galactosylcyclitol biosynthesis (MetaCyc pathway; reactions matched in BKMS-react)

1. 1-alpha-D-galactosyl-myo-inositol + D-pinitol = myo-inositol + galactopinitol A
   enzyme:  (EC 2.4.1); galactinol-raffinose galactosyltransferase (EC 2.4.1.67); galactinol-sucrose galactosyltransferase (EC 2.4.1.82) [Arabidopsis thaliana RFS1, RFS2, RFS4, RFS5, RFS6]
   note: natural substrates
   ids: MetaCyc RXN-8277; BRENDA BS355116
2. 1-alpha-D-galactosyl-myo-inositol + galactopinitol A = myo-inositol + ciceritol
   enzyme:  (EC 2.4.1); galactinol-raffinose galactosyltransferase (EC 2.4.1.67)
   note: natural substrates
   ids: MetaCyc RXN-8279; BRENDA BS355117
3. D-pinitol + galactinol = galactopinitol B + myo-inositol
   enzyme:  (EC 2.4.1)
   note: natural substrates
   ids: MetaCyc RXN-8278
4. D-ononitol + galactinol = D-galactosylononitol + myo-inositol
   enzyme:  (EC 2.4.1)
   note: natural substrates
   ids: MetaCyc RXN-8281
Gene names in square brackets are Swiss-Prot proteins with that EC number.